Events in order:
1. Molecular initiating event: Agonism, Estrogen receptor [molecular level]
2. Adverse outcome: skewed, sex ratio [population level]

Name: ER agonism leading to skewed sex ratios due to altered sexual differentiation in males
Adverse outcome pathway 52, AOP-Wiki. Short name: ER agonism : Skewed sex ratios